MNXR162116: Phospholipase D (16:1(9Z)/22:6(4Z,7Z,10Z,13Z,16Z,19Z)) (phosphatidylcholine)

Reaction: 1-9-hexadecenoyl-2-4,7,10,13,16,19-docosahexaenoyl-sn-glycerol-3-phosphate (MNXM1093542) + choline (MNXM90) = Phosphatidylcholine(16:1(9Z)/22:6(4Z,7Z,10Z,13Z,16Z,19Z)) (MNXM1093746) + H2O (WATER)
Not balanced or not checked.
Compounds:
- 1-9-hexadecenoyl-2-4,7,10,13,16,19-docosahexaenoyl-sn-glycerol-3-phosphate (MNXM1093542; biggM:pa1619Z226n3)
- choline (MNXM90; chebi:15354), C5H14NO, charge 1, SMILES C[N+](C)(C)CCO
- Phosphatidylcholine(16:1(9Z)/22:6(4Z,7Z,10Z,13Z,16Z,19Z)) (MNXM1093746; biggM:pc1619Z226n3)
- H2O (WATER; mnx:WATER), H2O, charge 0, SMILES [H]O[H]

The same reaction in each source database:
- BiGG PLDPC_HDE_DHA_c (Phospholipase D (16:1(9Z)/22:6(4Z,7Z,10Z,13Z,16Z,19Z)) (phosphatidylcholine)): Choline C5H14NO + H+ + 1-9-hexadecenoyl-2-4,7,10,13,16,19-docosahexaenoyl-sn-glycerol-3-phosphate = H2O H2O + Phosphatidylcholine(16:1(9Z)/22:6(4Z,7Z,10Z,13Z,16Z,19Z))
